Pathway figure: Breast Meat Fatty Acid Profiling and Proteomic Analysis of Beijing-You Chicken During the Laying Period
Paper: Breast Meat Fatty Acid Profiling and Proteomic Analysis of Beijing-You Chicken During the Laying Period. Jian Zhang, et al. Front Vet Sci. 2022;9:908862. PMC9240433, F8
Candidate Homo sapiens genes, from OCR of the figure and alias matching: APOA1, PLA2G7, CASP3, PECR, SLC25A4, SLC37A4, CD36, APOB, ACOT7, PNPLA1, APOA4, FABP3, CPT1A, ACSL1, TECRL, PPP3R1, PHKB, HADHA, ACADL, CPT2, ABHD2, FABP5, YWHAH, ABCD2, SPHK1, HADH, ACAA2, ATP2A2, ECI1, TNNC2, ANXA1, ACAT1, TNNC1, ECHDC1

Caption: The protein-protein interaction network of the 57 differentially expressed proteins related to fatty acid metabolism of breast muscle. Three functional modules were apparent in the network, forming tightly connected clusters. (A) The proteins related to pathways of fatty acid metabolism. (B) The proteins involved the lipid transport. (C) The proteins associated with calcium signaling pathway.
